Mestranol
Homo sapiens, Comparative Toxicogenomics Database, MeSH D008656

Mestranol results in increased expression of mRNA:
- ABHD2, AREG, CA12, CCND1, CD44, CXCL12, EGR3, FHL2, FOXC1, JAK2, MICAL2, MYB, MYBL1, NMRK1, OLFM1, PDZK1, PGR, PLAUR, PRSS23, PTGES, RAPGEFL1, RBBP8, RCL1, RET, SGK1, SGK3, SIAH2, SLC7A5, SMOX, SVIL, TFAP2C, WWC1 (PMID 26865669)
- GREB1 (PMID 33405908)

Mestranol results in decreased expression of mRNA:
- ALAD, CCNG2, CLMN, DYRK2, EFNA1, EPHA4, ID3, KYNU, PIK3R3, PLEKHF2, RHBDF1, SSBP2, TFAP2A, TFPI (PMID 26865669)

Mestranol results in increased activity of protein:
- ESR1 (PMID 12623674)

Mestranol binds to protein:
- ESR2 (PMID 12224631)

Mestranol results in increased expression of protein:
- F7 (PMID 614942)

Interactions in context:
- Mestranol inhibits the reaction [[6-fluorotestosterone co-treated with Norgestrel] binds to and results in increased activity of AR protein] (PMID 33049310)
- ESR1 protein affects the reaction [Mestranol results in increased expression of GREB1 mRNA] (PMID 33405908)
- ESR1 protein affects the reaction [Mestranol results in increased expression of SGK1 mRNA] (PMID 33405908)
- Mestranol binds to and results in increased activity of ESR1 protein (PMID 26865669, 33049310)
- Mestranol binds to and results in increased activity of ESR2 protein (PMID 33049310)
- Mestranol binds to and results in increased activity of NR1I2 protein (PMID 33049310)
- Mestranol binds to and results in increased activity of THRB protein (PMID 33049310)

Effects on cell and tissue processes:
- Mestranol results in decreased cellular metabolic process, in Hep G2 Cells (PMID 36617552)
- Mestranol results in decreased cellular metabolic process, in Hepatocytes, Cell Line, Tumor (PMID 36617552)
- [[Polystyrenes results in increased abundance of Microplastics] which affects metabolic process] which results in decreased abundance of Mestranol, in Liver, Epithelial Cells, Cell Line, Transformed (PMID 38065500)
- Mestranol affects regulation of intracellular estrogen receptor signaling pathway, in MCF-7 Cells (PMID 26865669)
